Organism: Mycobacterium tuberculosis (strain CDC 1551 / Oshkosh)

Member: 4-aminobutyrate aminotransferase, gene gabT (MT2666), UniProt P9WQ78, EC 2.6.1.19, 2.6.1.22
  4-aminobutanoate + 2-oxoglutarate = succinate semialdehyde + L-glutamate [RHEA:23352]
  (S)-3-amino-2-methylpropanoate + 2-oxoglutarate = 2-methyl-3-oxopropanoate + L-glutamate [RHEA:13993]
  Cofactors: pyridoxal 5'-phosphate

Pathway: 4-aminobutanoate degradation (amino-acid degradation) in Mycobacterium tuberculosis (strain CDC 1551 / Oshkosh).
